MNXR171936: reaction in the MetaNetX namespace

Reaction: AH2 + ascofuranone = A + ascofuranol
Not balanced or not checked.

The same reaction in each source database:
- Rhea 63112: ascofuranol + A = ascofuranone + AH2
